Organism: Escherichia coli O7:K1 (strain IAI39 / ExPEC)

Member: Crotonobetainyl-CoA reductase, gene caiA (ECIAI39_0040), UniProt B7NHE3, EC 1.3.8.13
  4-(trimethylamino)butanoyl-CoA + oxidized [electron-transfer flavoprotein] + H(+) = crotonobetainyl-CoA + reduced [electron-transfer flavoprotein] [RHEA:51584]
  Cofactors: FAD
  Location: Cytoplasm
  Function: Catalyzes the reduction of crotonobetainyl-CoA to gamma-butyrobetainyl-CoA.
  Evidence for the pathway: by sequence model
Member: L-carnitine CoA-transferase, gene caiB (ECIAI39_0039), UniProt B7NHE2, EC 2.8.3.21
  crotonobetainyl-CoA + (R)-carnitine = crotonobetaine + (R)-carnitinyl-CoA [RHEA:28526]
  4-(trimethylamino)butanoyl-CoA + (R)-carnitine = (R)-carnitinyl-CoA + 4-(trimethylamino)butanoate [RHEA:28418]
  Location: Cytoplasm
  Evidence for the pathway: by sequence model
Member: Crotonobetaine/carnitine--CoA ligase, gene caiC (ECIAI39_0038), UniProt B7NHE1, EC 6.2.1.48
  4-(trimethylamino)butanoate + ATP + CoA = 4-(trimethylamino)butanoyl-CoA + AMP + diphosphate [RHEA:55960]
  crotonobetaine + ATP + CoA = crotonobetainyl-CoA + AMP + diphosphate [RHEA:30079]
  (R)-carnitine + ATP + CoA = (R)-carnitinyl-CoA + AMP + diphosphate [RHEA:28514]
  Function: Catalyzes the transfer of CoA to carnitine, generating the initial carnitinyl-CoA needed for the CaiB reaction cycle. Also has activity toward crotonobetaine and gamma-butyrobetaine.
  Evidence for the pathway: by sequence model
Member: Carnitine operon protein CaiE, gene caiE (ECIAI39_0036), UniProt B7NHD9
  Function: Overproduction of CaiE stimulates the activity of CaiB and CaiD.
  Evidence for the pathway: by sequence model
Member: L-carnitine/gamma-butyrobetaine antiporter, gene caiT (ECIAI39_0041), UniProt B7NHE4
  4-(trimethylamino)butanoate(in) + (R)-carnitine(out) = 4-(trimethylamino)butanoate(out) + (R)-carnitine(in) [RHEA:29427]
  Location: Cell inner membrane; Multi-pass membrane protein
  Function: Catalyzes the exchange of L-carnitine for gamma-butyrobetaine.
  Evidence for the pathway: by sequence model
Member: Protein FixA, gene fixA (ECIAI39_0042), UniProt B7NHE5
  Function: Required for anaerobic carnitine reduction. May bring reductant to CaiA.
  Evidence for the pathway: by sequence model
Member: Protein FixB, gene fixB (ECIAI39_0043), UniProt B7NHE6
  Function: Required for anaerobic carnitine reduction. May bring reductant to CaiA.
  Evidence for the pathway: by sequence model

Pathway: carnitine metabolism (amine and polyamine metabolism) in Escherichia coli O7:K1 (strain IAI39 / ExPEC).
